Phosphorylation of YAP/TAZ under hypoxic conditions
Regulation of Tumor Microenvironment through YAP/TAZ under Tumor Hypoxia. Sung Hoon Choi, et al. Cancers (Basel). 2024 Sep;16(17). PMC11394240, F3

Phosphorylation of YAP/TAZ under hypoxic conditions. Under normoxia environments, phosphorylation of YAP/TAZ increases the expression of genes related to tumor growth through the combination of transcription activators; YAP/TAZ bind to TEAD and acts as a transcriptional activator through the Hippo-Off signaling pathway, mediating the translocation of the YAP/TEZ complex into the nucleus by inducing phosphorylation of Rho, MST1/2, and LAST1/2, in sequence, depending on the GPCR or GCGR signaling system. Once translocated into the nucleus, YAP/TAZ bind to TEAD and activate cell proliferation and the cell cycle, and changes in cellular structure, including hypertrophy of heterogeneous cells, leading to tumor development. However, under hypoxic environments, YAP and TAZ bind to HIF differently through a variant phosphorylation process. Hypoxia-mediated HIF-1a translocates from the cytosol to the nucleus, where it binds to unphosphorylated YAP and binds to TEAD. YAP/HIF binds to DNA, inhibits DNA damage and apoptosis, and induces the expression of a variety of genes involved in cell proliferation, angiogenesis, and metastasis. In addition, interaction of HIF-1α with TAZ also stimulates TAZ/TEAD transcriptional activity. TAZ and HIF-1α interact and function as mutual transcriptional cofactors. HIF-1α acts as a cofactor of the TAZ/TEADs complex for the transcription of target genes, and TAZ acts as a cofactor of HIF-1α for the transcription of target genes such as PAI1, BIRC5, CTGF, PDK1, and LDHA in the hypoxic tumor microenvironment. Moreover, TAZ also regulates the mechanism by which HIF binds to and regulates TAZ expression. These different hypoxic mechanisms of YAP/TAZ affect tumor formation and patient mortality and are involved in sensitivity to anticancer drugs and development of tumor metastasis

Possible Homo sapiens genes, matched automatically to the figure's text: LPA, HMGCR, LATS2, LATS1, RHO, MST1, SAV1, SIAH1, IGF1R, BIRC5
